3 reactions in ModelSEED biochemistry, ordered through shared intermediates.

1. NADP + (S)-2,3-dihydroxypropane-1-sulfonate <=> NADPH + H+ + 2-oxo-3-hydroxy-propane-1-sulfonate
  (S)-sulfopropanediol 2-dehydrogenase, rxn22083; dG'0 6.4 +/- 0.3 kcal/mol (eQuilibrator)
2. NADH + H+ + 2-oxo-3-hydroxy-propane-1-sulfonate <=> NAD + (R)-2,3-Dihydroxypropane-1-sulfonate
  (R)-sulfopropanediol 2-dehydrogenase, rxn22084; dG'0 -6.4 +/- 0.3 kcal/mol (eQuilibrator)
3. H2O + 2 NAD + (R)-2,3-Dihydroxypropane-1-sulfonate <=> 2 NADH + 3 H+ + (2R)-3-Sulfolactate
  (R)-2,3-dihydroxypropane-1-sulfonate:NAD+ 3-oxidoreductase, rxn16387; EC 1.1.1.308; dG'0 -2.0 +/- 0.6 kcal/mol (eQuilibrator)

The MetaCyc pathway above is 3-sulfopropanediol degradation.
Classes: Sulfur Compound Metabolism; Inorganic Nutrient Metabolism; Degradation/Utilization/Assimilation